SPy1285 regulon
Streptococcus gordonii str. Challis substr. CH1, RegPrecise 3

Biological process: Transport
Regulator family: GntR/Others
Regulog: SPy1285 - Streptococcaceae
Regulator type: Transcription factor
Regulation mode: repressor
Size: 2 genes in 1 operons
Method: comparative genomics reconstruction; positions are relative to the first gene's start codon

Regulated operons:
- SAG0280-SAG0281. Site: ATATATAATAAATATATTATAA at -42 (score 4.1). Genes: SAG0280 (SGO_0798): ABC-type multidrug transport system, ATPase component; SAG0281 (SGO_0799): ABC transporter permease protein.
